Working model for cocaine-recruited signaling axis that broadens t-LTP timing window in the PFC
Cocaine Promotes Coincidence Detection and Lowers Induction Threshold during Hebbian Associative Synaptic Potentiation in Prefrontal Cortex. Hongyu Ruan, et al. J Neurosci. 2017 Jan 25;37(4):986-997. PMC5296788, F8

Working model for cocaine-recruited signaling axis that broadens t-LTP timing window in the PFC. A, Opening of the classical coincidence detector GluN2A-NMDARs alone without the need for activating D1-cAMP/PKA-LTCC pathway is sufficient to drive t-LTP within the normal timing window. B, Repeated cocaine exposure sensitizes D1 DA receptors, elevates cAMP/PKA signaling, and recruits downstream voltage-gated LTCCs, which then synergizes with GluN2A-NMDARs to drive t-LTP induction at +30 ms, a normally ineffective timing interval. Key pharmacological agents used in this study are indicated in parentheses.

Candidate Homo sapiens genes, from OCR of the figure and alias matching: GRIN2A, GRIN3B, GRIN1, AVPR2, PRKAR2B, PKIG, GRIN3A, GRIN2B, GRIN2C, PRKAR1B, PRKACB, PRKAR2A, PKIB, PKIA, PRKAR1A, PRKACG, GRIN2D, PRKACA
